# T-box(Ile) regulon

Organism: Chloroflexus sp. Y-400-fl
Source: RegPrecise 3
Regulator type: RNA regulatory element
Size: 1 genes in 1 operons
Method: comparative genomics reconstruction; positions are relative to the first gene's start codon

Regulated operons:
- ileS. Element: TAACGGCGATGACGG... at -309 (score 90.7). Genes: ileS (Chy400_2909): Isoleucyl-tRNA synthetase (EC 6.1.1.5).

Biological process: Amino acid metabolism
Effector: Ile-tRNA
Regulator family: RF00230
Regulog: T-box(Ile) - Chloroflexia
